LPS lipid A biosynthesis in Paenarthrobacter aurescens (strain TC1)

Class: Bacterial outer membrane biogenesis

Member: Bifunctional protein GlmU, gene glmU (AAur_1343), UniProt A1R4G1, EC 2.7.7.23, 2.3.1.157
  alpha-D-glucosamine 1-phosphate + acetyl-CoA = N-acetyl-alpha-D-glucosamine 1-phosphate + CoA + H(+) [RHEA:13725]
  N-acetyl-alpha-D-glucosamine 1-phosphate + UTP + H(+) = UDP-N-acetyl-alpha-D-glucosamine + diphosphate [RHEA:13509]
  Cofactors: Mg(2+)
  Location: Cytoplasm
  Function: Catalyzes the last two sequential reactions in the de novo biosynthetic pathway for UDP-N-acetylglucosamine (UDP-GlcNAc). The C-terminal domain catalyzes the transfer of acetyl group from acetyl coenzyme A to glucosamine-1-phosphate (GlcN-1-P) to produce N-acetylglucosamine-1-phosphate (GlcNAc-1-P), which is converted into UDP-GlcNAc by the transfer of uridine 5-monophosphate (from uridine 5-triphosphate), a reaction catalyzed by the N-terminal domain.
  Evidence for the pathway: by sequence model
